Organism: Gelsemium sempervirens (Carolina jasmine) (Bignonia sempervirens)

Member: Sarpagan bridge enzyme, gene SBE, UniProt P0DO14, EC 1.14.19.81
  (19E)-geissoschizine + reduced [NADPH--hemoprotein reductase] + O2 => polyneuridine aldehyde + oxidized [NADPH--hemoprotein reductase] + 2 H2O + H(+) [RHEA:58124] PMID:29942076
  tetrahydroalstonine + A + reduced [NADPH--hemoprotein reductase] + O2 => alstonine + AH2 + oxidized [NADPH--hemoprotein reductase] + 2 H2O + H(+) [RHEA:58128] PMID:29942076
  ajmalicine + A + reduced [NADPH--hemoprotein reductase] + O2 => serpentine + AH2 + oxidized [NADPH--hemoprotein reductase] + 2 H2O + H(+) [RHEA:58132] PMID:29942076
  Cofactors: heme
  Location: Endoplasmic reticulum membrane; Single-pass type II membrane protein
  Evidence for the pathway: experimental (PMID:29942076, PMID:38212296)

Pathway: ajmaline biosynthesis (alkaloid biosynthesis) in Gelsemium sempervirens (Carolina jasmine) (Bignonia sempervirens).
